Type: protein
Organism: Homo sapiens

Curated causal relations that act on it:
- Amyloid_fibril_formation (phenotype) up-regulates the activity of [this protein] (indirect).
  Evidence (PMID 15229249): Exposure of the cultures to beta-amyloid peptide (βAP) induced the expression of the secreted glycoprotein Dickkopf-1 ([this protein]).
- PTH1R (Parathyroid hormone/parathyroid hormone-related peptide receptor) down-regulates the quantity of [this protein] (indirect).
  Evidence (PMID 28363951): Furthermore, PTH acts on osteocytes to suppress the expression of sclerostin, an inhibitor of canonical Wnt signaling (Li, et al. 2005; Semenov, et al. 2005)). PTH action on sclerostin is primarily through cAMP signaling (Keller and Kneissel 2005) and mediated by Myocyte enhancer factor-2 (MEF2) transcriptional regulators (Leupin, et al. 2007). Using the cAMP signaling pathway in osteoblasts, PTH also inhibits the expression of Dickkopf 1 ([this protein]) (Guo et al. 2010a), which is another Wnt pathway inhibitor
- ASCL1 (Achaete-scute homolog 1) represses the expression of [this protein] by transcriptional regulation.
  Evidence (PMID 23707066; Mus musculus, glioblastoma cell): We demonstrate that a critical factor in the set, ASCL1, activates Wnt signaling by repressing the negative regulator [this protein].
- MYC (Myc proto-oncogene protein) represses the expression of [this protein] by transcriptional regulation (indirect).
  Evidence (PMID 17485441; Homo sapiens): C-Myc suppresses the Wnt inhibitors [this protein] and SFRP1, and derepression of [this protein] or SFRP1 reduces Myc-dependent transforming activity
- POU5F1 (POU domain, class 5, transcription factor 1) represses the expression of [this protein] by transcriptional regulation (indirect).
  Evidence (PMID 17068183; Homo sapiens, embryonic stem cell): To enhance our understanding of the molecular basis of this differentiation event in humans, we used a functional genomics approach involving RNA interference-mediated suppression of OCT4 function in a human ESC line and analysis of the resulting transcriptional profiles to identify OCT4-dependent genes in human cells. We detected altered expression of >1,000 genes, including targets regulated directly by OCT4 either positively (NANOG, SOX2, REX1, LEFTB, LEFTA/EBAF DPPA4, THY1, and TDGF1) or negatively (CDX2, EOMES, BMP4, TBX18, Brachyury [T], [this protein], HLX1, GATA6, ID2, and DLX5), as well as targets for the OCT4-associated stem cell regulators SOX2 and NANOG.

Regulated entity: DKK1
Identifier: O94907
Protein name: Dickkopf-related protein 1